Operon: mrcB
Species: Escherichia coli K-12 MG1655
Database: RegulonDB 14.5
Location: 164730-167264, forward strand
Promoter sequences: the transcription start is the capital letter

Genes in order:
1. mrcB (b0149): peptidoglycan glycosyltransferase / peptidoglycan DD-transpeptidase MrcB|penicillin binding protein 1Bγ

Transcription units:
- mrcB, from promoter mrcBp, start -9 from mrcB, sequence tcttcttctgtcttgtaacagaagaacagaaaatcgggcttttgcgcctgaatattgcggAgaaaaagcatggccgggaat. Weak evidence.
